Alkylation, DNA leads to Increase, Mutations
Key event relationship 25, AOP-Wiki
Upstream event: Alkylation, DNA
Downstream event: Increase, Mutations

Taxa (evidence): mouse (high), medaka (moderate)

Part of:
- Alkylation of DNA in male pre-meiotic germ cells leading to heritable mutations (AOP 15)
- Alkylation of DNA leading to cancer 1 (AOP 139)

Description:
Alkylated DNA may be ‘misread’ during DNA replication, leading to insertion of incorrect nucleotides. Upon replication, these changes become fixed as mutations. Subsequent replication propagates these mutations to daughter cells. Mutations in stem cells are of the greatest concern, as these will persist throughout the organism’s lifetime. Thus, increased mutations will be found in the cells of organisms that possess alkylated DNA.

Biological plausibility:
Alkylating agents can cause a variety of adducts and DNA damage (e.g., alkali labile sites, DNA strand breaks, etc.) that are potentially mutagenic and clastogenic. This KER focuses on the probability that an alkyl DNA adduct will lead to a mutation.
Not all adducts are equally mutagenic. Very generally, chemicals that preferentially cause O-alkylation in DNA induce DNA sequence changes, whereas chemicals that cause N-alkylation of DNA are more efficient inducers of structural chromosomal aberrations (reviewed in Beranek 1990). Indeed, a review of the biological significance of N7 alkyl-guanine adducts concluded that these adducts simply be used to confirm exposure to target tissue (Boysen et al., 2009), because the vast majority of studies shows that these adducts do not cause mispairing. A variety of work has demonstrated that N7-alkylguanine adducts can be bypassed essentially error free (e.g., Philippin et al., 2014; Shrivastav et al., 2010). Moreover, alkylation can involve modification with different sizes of alkylation groups (e.g., methyl, ethyl, propyl). Although response to these is qualitatively similar with respect to the key events, in general, larger alkylating groups tend to be more mutagenic (Beranek, 1990). It is widely known that chemicals that preferentially cause O-alkylation in DNA induce mutations. ENU (N-ethyl-N-nitrosourea) is a prototypical O-alkylating agent and the most studied male germ cell mutagen.
Alkylating agents are prototypical somatic and male germ cell mutagens.

Empirical evidence:
Evidence in somatic cells
It is well established that transfection of cells with alkylated DNA leads to mutation at the sites of alkyl damage. The design of these experiments requires waiting for cellular replication in order to produce the mutation, confirming the temporal concordance of DNA alkylation and subsequent mutation. A summary of the empirical data to support this is reviewed in Shrivastav et al. (2010).
Various studies have examined the dose-response of DNA adduct levels and mutations. These studies demonstrate that alkyl adducts can be seen at lower doses in the absence of increased mutations both in vitro and in vivo, or demonstrate equal or increased incidence of adducts relative to mutations at the same doses. For example, following exposure of AHH-1 cells to increasing concentrations of MMS, a linear increase in alkylated DNA is measured with significant increases occurring in adduct levels at 0.25 µg/ml (Swenberg et al. 2008). Significant increases in mutations in the HPRT gene in the same cells are not measurable until 1.25 µg MMS/ml (Swenberg et al. 2008) (Figure 1). In vivo, time-series analysis of λlacZ transgenic mice exposed to a single dose of either ENU or DEN, demonstrate that global and lacZ-specific O6-EtGua adducts occur within hours of exposure in the liver, with the bulk of adducts removed by three days post-exposure (Mientjes et al. 1996 and 1998). In contrast, mutant frequency does not begin to significantly increase until three days post-exposure, demonstrating temporal concordance of adduct and mutation formation (see Figure 1 in Mientjes et al. 1998). Levels of O6-EtGua adducts are also consistently higher than the induced mutation frequency per nucleotide. In the bone marrow, DEN is not metabolized and thus is unable to create O6-EtGua adducts. The finding of lack of O6-alkyl adducts in bone marrow is consistent with the lack of an increase in mutations observed in this tissue (Mientjes et al. 1998). This is in contrast to ENU exposure (a direct acting mutagen that does not require metabolic activation), where both adducts and mutations increase in a concordant fashion in the bone marrow.
This pattern of adduct incidence versus mutation incidence is consistent for somatic tissues in rodents in vivo for other types of adducts (we were not able to find suitable dose-response studies to compare oxygen-alkyl adducts to mutation frequencies in vivo). For example, MutaMouse males were exposed to increasing doses of the polycyclic aromatic hydrocarbon dibenzo[a,l]pyrene (forms mutagenic bulky DNA adducts) for 28 days (followed by a 3 day break for mutation fixation) following OECD protocol TG488 (Malik et al. 2013). Significant increases in hepatic DNA adducts were found at 25 mg/kg, but increases in lacZ mutant frequency in liver did not occur until 50 mkg/kg. Bulky DNA adducts in both the livers and lungs of MutaMouse males exhibit an order of magnitude greater incidence per nucleotide than mutations in the lacZ gene using a similar experimental design following exposure to benzo[a]pyrene (Labib et al. 2012; Malik et al. 2012). Lower tissue adduct burden is correlated with lower tissue-specific gene mutation frequencies in Big Blue mice exposed to benzo[a]pyrene (Skopek et al. 1996). Thus, adducts in DNA occurs at lower doses than mutations and are correlated with mutation burden in somatic tissues for different types of DNA adducts.
Evidence in germ cells:
No study has compared dose-response for adduct formation and mutation in a single experiment on germ cells. However, it is possible to look across experiments. It is important to note that adducts are measured immediately following exposure because they are relatively quickly repaired. However, analysis of lacZ mutation requires collection of mature sperm from the caudal epididymis. Thus, sperm is collected 42 or 49 days post-exposure (OECD TG488). This is because spermatogonia can not be sampled directly for these purposes. Therefore, comparison of adducts to mutations in pre-meiotic male germ cells requires sampling at different time points for these endpoints (early for adducts, much later for mutations), which is consistent with the expected temporal order of events, with adducts occurring before mutations.
Dose-response for alkyl adduct levels has been very well characterized in mouse testicular DNA for ENU, EMS and DES (van Zeeland et al. 1990). A summary of dose-response data for mouse exposure to ENU and mutation analysis using the transgenic rodent mutation assay in sperm is given in the attached Table I and Figure 2. These studies involve acute injections or oral gavage studies only. Alkyl adducts are evident in gonadal tissues within 2 hours of exposure (van Zeeland et al. 1990) and are fairly efficiently removed within days of exposure in the absence of continued exposure. For this analysis, transgene mutant frequencies were converted to per nucleotide mutation frequency by dividing mutant frequency by the length of the lacZ gene (3096 bp). The data demonstrate that alkyl adduct incidence at low doses is much greater per nucleotide than transgene mutations in the lacZ locus. Adducts are observed to increase substantially at the lowest exposure dose (10 mg/kg), whereas mutation increases in lacZ are marginal at 25 mg/kg. Alkyl adducts in mouse testes following ENU exposure were in the range of approximately 40 in 10E7 nucleotides for 80 mg/kg ENU exposure (van Zeeland et al. 1990). Conversion of the data in O’Brien et al. (2015) to mutations per nucleotide (by dividing mutant frequency by the length of the lacZ locus, which is 3096 bp) produces an estimated induced mutation frequency in spermatogonia of approximately 4 mutations per 10E7 nucleotides for the highest dose (100 mg/kg ENU), an increase of approximately 2 in 10E7 above controls. This suggests that the incidence of adducts is an order of magnitude greater than incidence of mutations. Similarly, exposure to a single dose of 250 mg/kg EMS leads to an over 10-fold increase in the number of alkyl adducts (although the majority are on nitrogen atoms, with only a small proportion on oxygen) (van Zeeland et al. 1990), but only a marginal 2-fold increase in lacZ mutation frequency [van Delft et al. 1997]. Indeed, Van Zeeland et al. (1990) estimate that approximately 10 O6-ethylguanine adducts are required in the gene-coding region to generate a mutation.
Analysis of germ cell mutation during a sub-chronic exposure was carried out by O’Brien et al. (2015). The lower doses used in that study revealed that significant increases in mutations occurred only after 28 days of exposure to the highest dose of 5 mg/kg ENU (cumulative dose of 140 mg/kg), again supporting that higher adduct burdens are required to lead to mutations.
In general, many studies in different mouse strains have used similar experimental designs to conclusively demonstrate that exposure to a variety of alkylating agents causes mutations in spermatogonia (Brooks and Dean 1997; Douglas et al. 1995; Katoh et al. 1997; Katoh et al. 1994; Liegibel and Schmezer 1997; Mattison et al. 1997; O'Brien et al. 2014; O’Brien et al. 2015; Renault et al. 1997; Suzuki et al. 1997; Swayne et al. 2012; Tinwell et al. 1997; van Delft et al. 1997). These studies have been done using a single dose and thus do not enable further comparison of the concordance of dose-response. We also note that ENU exposure of pre-meiotic male germ cells in fish (transgenic medaka) also causes significant increases in mutations observed in spermatozoa (Norris and Winn 2010), supporting the effects of alkylating agents on mutations in male pre-meiotic germs across taxa using similar experimental designs.

Uncertainties and inconsistencies:
As described above, not all alkyl adducts are mutagenic. The proportion of oxygen-alkylation and the type of mutation (with ethylation > methylation) will govern mutagenicity, but there are few empirical data to support this. There are no inconsistencies or uncertainties for ENU or iPMS; other alkylating agents (EMS, MMS) have yielded some discrepancies in the transgenic rodent mutation assay. However, the experimental protocols applied were sub-standard (the OECD TG for this analysis was revised and published in 2013). Overall, more work is needed on alkylating agents other than ENU to fill important data gaps.

Quantitative understanding:
Is it known how much change in the first event is needed to impact the second?
Are there known modulators of the response-response relationships?
Are there models or extrapolation approaches that help describe those relationships?
The shape of the dose-response curve for alkyl adduct formation versus mutation demonstrates that a threshold exists whereby alkyl adducts can be seen at low doses in the absence of increased mutations occurring. For example, following exposure of AHH-1 cells to increasing concentrations of MMS, a linear increase in alkylated DNA is measured. However, a hockey-stick shaped curve was found for mutations at HPRT in the same cells (Thomas et al. 2013). Thus, alkylation of DNA occurs at lower doses than mutation, and above a certain dose (where repair is saturated), mutation frequencies increase.
That DNA alkylation leads to mutation in spermatogonia in a similar hockey stick-shaped response (implying that a minimal dose must be exceeded) is supported by work using the LacZ Muta™Mouse assay. Exposure of male mice to the prototypical agent ENU was used to examine effects on spermatogonial stem cells, though the number of doses was limited (van Delft and Baan 1995). This analysis revealed that mutations did not occur at the lowest dose, where adducts are known to be measurable in other studies (van Zeeland et al., 1990). This data gap motivated a dose-response study using the Muta™Mouse model following both acute and sub-chronic ENU exposure by oral gavage at Health Canada (O’Brien et al., 2015). These data indicate a clear dose-response for single acute exposures, whereas a hockey stick-shaped dose-response occurs for lower dose sub-chronic (28 day) exposures. At the single acute high doses where the DNA repair machinery is expected to be overwhelmed (and thus higher levels of alkylation occur), significantly more mutations occur relative to the same dose spread out over 28 daily oral gavage exposures (O’Brien et al., 2015).
Additional contributors to the probability that an adduct will cause mutation include the site of alkylation, with agents that cause O-alkyl lesions being the primary mutagens, and the size of the alkyl group, with larger alkyl groups generally being more mutagenic.
A computational model to describe the mutational efficiency of different alkyl adducts has not yet been developed to our knowledge.

Taxonomic applicability:
Alkylating agents are well-established to cause mutation in virtually any cell type in any organism.

References:
Beranek, D.T. (1990), "Distribution of methyl and ethyl adducts following alkylation with monofunctional alkylating agents", Mutation Research, 231(1): 11-30.
Boysena, G., B.F. Pachkowski, J. Nakamura and J.A. Swenberg (2009), "The formation and biological significance of N7-guanine adducts", Mutation Research, 678: 76–94.
Brooks, T.M. and S.W. Dean (1997), "The detection of gene mutation in the tubular sperm of Muta Mice following a single intraperitoneal treatment with methyl methanesulphonate or ethylnitrosourea", Mutat. Res., 388(2-3): 219-222.
Douglas, G.R., J. Jiao, J.D. Gingerich, J.A. Gossen and L.M. Soper (1995), "Temporal and molecular characteristics of mutations induced by ethylnitrosourea in germ cells isolated from seminiferous tubules and in spermatozoa of lacZ transgenic mice", Proc. Natl. Acad. Sci. USA, 92(16): 7485-7489.
Katoh, M., N. Horiya and R.P. Valdivia (1997), "Mutations induced in male germ cells after treatment of transgenic mice with ethylnitrosourea", Mutat Res. 1997 Feb 14;388(2-3):229-37.
Katoh, M., T. Inomata, N. Horiya, F. Suzuki, T. Shida, K. Ishioka and T. Shibuya (1997), "Studies on mutations in male germ cells of transgenic mice following exposure to isopropyl methanesulfonate, ethylnitrosourea or X-ray", Mutat. Res., 388(2-3):213-8.
Liegibel, U.M. and P. Schmezer (1994), "Detection of the two germ cell mutagens ENU and iPMS using the LacZ/transgenic mouse mutation assay" Mutat. Res., 341(1):17-28.
Mattison, J.D., L.B. Penrose and B. Burlinson (1997), "Preliminary results of ethylnitrosourea, isopropyl methanesulphonate and methyl methanesulphonate activity in the testis and epididymal spermatozoa of Muta Mice", Mutat. Res. 388(2-3): 123-7.
Mientjes, E.J., K. Hochleitner, A. Luiten-Schuite, J.H. van Delft, J. Thomale, F. Berends, M.F. Rajewsky, P.H. Lohman and R.A. Baan (1996), "Formation and persistence of O6-ethylguanine in genomic and transgene DNA in liver and brain of lambda(lacZ) transgenic mice treated with N-ethyl-N-nitrosourea", Carcinogenesis, 17(11): 2449-2454.
Mientjes, E.J., A. Luiten-Schuite, E. van der Wolf, Y. Borsboom, A. Bergmans, F. Berends, P.H. Lohman, R.A. Baan RA, J.H. van Delft (1998), "DNA adducts, mutant frequencies, and mutation spectra in various organs of lambda lacZ mice exposed to ethylating agents", Environ. Mol. Mutagen., 31(1): 18-31
Norris, M.B. and R.N. Winn (2010), "Isolated spermatozoa as indicators of mutations transmitted to progeny", Mutat. Res., 688(1-2): 36–40.
Labib, S., C. Yauk, A. Williams, V.M. Arlt, D.H. Phillips, P.A. White and S. Halappanavar (2012)," Subchronic oral exposure to benzo(a)pyrene leads to distinct transcriptomic changes in the lungs that are related to carcinogenesis. Toxicol Sci 129(1):213-224.
Malik, A.I., A. Williams, C.L. Lemieux, P.A. White and C.L. Yauk (2012), "Hepatic mRNA, microRNA, and miR-34a-target responses in mice after 28 days exposure to doses of benzo(a)pyrene that elicit DNA damage and mutation", Environ. Mol. Mutagen., 53(1): 10-21.
Malik, A.I., A. Rowan-Carroll, A. Williams, C.L. Lemieux, A.S. Long, V.M. Arlt, D.H. Phillips, P.A. White and C.L. Yauk (2013), "Hepatic genotoxicity and toxicogenomic responses in MutaMouse males treated with dibenz[a,h]anthracene", Mutagenesis, 28(5): 543-554.
O'Brien, J.M., M.A. Beal, J.D. Gingerich, L. Soper L, G.R. Douglas, C.L. Yauk and F. Marchetti (2014), "Transgenic rodent assay for quantifying male germ cell mutant frequency", J. Vis. Exp., (90): e51576.
O’Brien, J.M., M. Walker, A. Sivathayalan, G.R. Douglas, C.L. Yauk and F. Marchetti (2015), "Sublinear response in lacZ mutant frequency of Muta™ Mouse spermatogonial stem cells after low dose subchronic exposure to N-ethyl-N-nitrosourea", Environ. Mol. Mutagen., 56(4): 347-55.
Renault, D., D. Brault and V. Thybaud (1997), "Effect of ethylnitrosourea and methyl methanesulfonate on mutation frequency in MutaMouse germ cells (seminiferous tubule cells and epididymis spermatozoa)", Mutat. Res., 388(2-3): 145-153.
Shrivastav, N., D. Li and J.M. Essigmann (2010), "Chemical biology of mutagenesis and DNA repair: cellular responses to DNA alkylation", Carcinogenesis, 31(1): 59-70.
Skopek, T.R., K.L. Kort, D.R. Marino, L.V. Mittal, D.R. Umbenhauer, G.M. Laws and S.P. Adams (1996), "Mutagenic response of the endogenous hprt gene and lacI transgene in benzo[a]pyrene-treated Big Blue B6C3F1 mice", Environ. Mol. Mutagen., 28(4): 376-384.
Suzuki, T., S. Itoh, N. Takemoto, N. Yajima, M. Miura, M. Hayashi, H. Shimada and T. Sofuni (1997), "Ethyl nitrosourea and methyl methanesulfonate mutagenicity in sperm and testicular germ cells of lacZ transgenic mice (Muta Mouse)", Mutat. Res., 388(2-3): 155-163.
Swenberg, J.A., E. Fryar-Tita, Y. Jeong, G. Boysen, T. Starr, V.E. Walker and R.J. Albertini (2008), "Biomarkers in toxicology and risk assessment: informing critical dose-response relationships", Chem. Res. Toxicol., 21(1): 253-265.
Swayne, B.G., A. Kawata, N.A. Behan, A. Williams, M.G. Wade, A.J. Macfarlane and C.L. Yauk (2012), "Investigating the effects of dietary folic acid on sperm count, DNA damage and mutation in Balb/c mice", Mutat. Res., 737(1-2): 1-7.
Tinwell, H., P. Lefevre, C.V. Williams and J. Ashby (1997), "The activity of ENU, iPMS and MMS in male mouse germ cells using the Muta Mouse positive selection transgenic mutation assay", Mutat. Res., 388(2-3): 179-185.
van Delft J.H., A. Bergmans and R.A. Baan RA (1997), "Germ-cell mutagenesis in lambda lacZ transgenic mice treated with ethylating and methylating agents: comparison with specific-locus test", Mutat. Res., 388(2-3): 165-173.
van Delft, J.H. and R.A. Baan (1995), "Germ cell mutagenesis in lambda lacZ transgenic mice treated with ethylnitrosourea; comparison with specific-locus test", Mutagenesis, 10(3): 209-214.
van Zeeland, A.A., A. de Groot and A. Neuhäuser-Klaus (1990), "DNA adduct formation in mouse testis by ethylating agents: a comparison with germ-cell mutagenesis", Mutat. Res., 231(1):55-62.